GPR37 (Homo sapiens): relations recorded in Comparative Toxicogenomics Database
Gene-to-gene relations here were derived automatically, often by joining two papers through a shared chemical. They need not mean that one gene acts on the other.

GPR37 has its expression controlled by NOG [PMID 27188386].
GPR37 is affected by 17beta-estradiol [PMID 19484750, 31614463]; 17beta-hydroxy-5alpha-androstan-3-one [PMID 29581250]; 2,3,7,8-tetrachlorodibenzodioxine [PMID 11007951, 21296121, 33387578]; 8-Br-cAMP [PMID 22079614]; Arsenic Trioxide [PMID 26705709]; N-methyl-4-phenylpyridinium [PMID 17475336, 18069091, 24810058, 26558463]; all-trans-retinoic acid [PMID 21934132]; arsenite(3-) [PMID 23974009]; benzo[a]pyrene [PMID 27901495]; benzo[a]pyrene diol epoxide I [PMID 19150397, 20018196]; butanal [PMID 26079696]; cadmium atom [PMID 21120746]; carmustine [PMID 15980968]; cobalt dichloride [PMID 19376846]; cycloheximide [PMID 11007951]; dorsomorphin [PMID 27188386]; doxorubicin [PMID 29803840]; folic acid [PMID 21867686, 25629700]; mercury dibromide [PMID 26272509, 27188386]; panobinostat [PMID 26272509, 27188386]; paracetamol [PMID 26690555, 33387578]; pentanal [PMID 26079696]; phenylmercury acetate [PMID 26272509, 27188386]; sodium arsenite [PMID 28589171]; trichostatin A [PMID 24935251, 26272509, 27188386].
GPR37 is affected by triclosan [PMID 30510588]; valproic acid [PMID 19101580, 23179753, 24383497, 24935251, 25979313, 26272509 and 3 more].